ICAM5
Organism: Homo sapiens
Protein name: Intercellular adhesion molecule 5

Receptors in cell-cell communication lists:
- ITGAL (Integrin alpha-L): listed by CellTalkDB, Cellinker (via LIANA), ConnectomeDB2025, EMBRACE (via LIANA), LIANA consensus, LRdb, NicheNet v1, NicheNet v2, OmniPath ligrecextra, Ramilowski 2015, connectomeDB2020, iTALK; plasma membrane ligand; literature supported; stimulation; PMID 10741396, 8995416, 18691975
- ITGB2 (Integrin beta-2): listed by CellTalkDB, Cellinker (via LIANA), ConnectomeDB2025, EMBRACE (via LIANA), LIANA consensus, LRdb, NicheNet v1, NicheNet v2, OmniPath ligrecextra, Ramilowski 2015, connectomeDB2020, iTALK; plasma membrane ligand; literature supported; stimulation; PMID 10741396, 8995416
- CD209 (CD209 antigen): listed by CellChatDB (via LIANA), CellChatDB v2, NicheNet v2; ICAM signalling; cell-cell contact; PMID 15795245
- IGDCC4 (Immunoglobulin superfamily DCC subclass member 4): listed by Cellinker (via LIANA), ICELLNET v2, NicheNet v2; Cell adhesion; PMID 32822567
- PRTG (Protogenin): listed by Cellinker (via LIANA), ICELLNET v2, NicheNet v2; PMID 32822567
- DCC (Netrin receptor DCC): listed by ICELLNET v2; Cell adhesion; PMID 32822567
- FZD6 (Frizzled-6): listed by NicheNet v1; predicted
- IGDCC3 (Immunoglobulin superfamily DCC subclass member 3): listed by ICELLNET v2; Cell adhesion; PMID 32822567
- IL6R (Interleukin-6 receptor subunit alpha): listed by ICELLNET v2; Cytokine; PMID 32822567
- ISLR2 (Immunoglobulin superfamily containing leucine-rich repeat protein 2): listed by ICELLNET v2; Cell adhesion; PMID 32822567
- ITGAL+ITGB2: listed by ICELLNET v2; Cell adhesion; PMID 10741396
- ITGB1 (Integrin beta-1): listed by ConnectomeDB2025; inferred from the human pair; PMID 23015592
- MICA (MHC class I polypeptide-related sequence A): listed by Cellinker (via LIANA)
- NEO1 (Neogenin): listed by ICELLNET v2; Cell adhesion; PMID 32822567
- PDCD1LG2 (Programmed cell death 1 ligand 2): listed by Cellinker (via LIANA)
- RET (Proto-oncogene tyrosine-protein kinase receptor Ret): listed by NicheNet v1; predicted
- ROBO1 (Roundabout homolog 1): listed by NicheNet v1; predicted
- ROBO2 (Roundabout homolog 2): listed by NicheNet v1; predicted
- SORT1 (Sortilin): listed by NicheNet v1; predicted